RHEA:68380: 3-hydroxypyruvate + L-asparagine = 2-oxosuccinamate + L-serine

Left side:
- 3-hydroxypyruvate: CHEBI:17180; formula C3H3O4, charge -1; SMILES O=C([O-])C(=O)CO
- L-asparagine [L-asparagine zwitterion]: CHEBI:58048; formula C4H8N2O3, charge 0; SMILES NC(=O)C[C@H]([NH3+])C(=O)[O-]
Right side:
- 2-oxosuccinamate: CHEBI:57735; formula C4H4NO4, charge -1; SMILES NC(=O)CC(=O)C(=O)[O-]
- L-serine [L-serine zwitterion]: CHEBI:33384; formula C3H7NO3, charge 0; SMILES [NH3+][C@@H](CO)C(=O)[O-]
Reaction SMILES (left to right): O=C([O-])C(=O)CO.NC(=O)C[C@H]([NH3+])C(=O)[O-]>>NC(=O)CC(=O)C(=O)[O-].[NH3+][C@@H](CO)C(=O)[O-]
Status: approved, chemically balanced.
Gene Ontology function: GO:0047297 L-asparagine:oxo-acid transaminase activity
Specific form of: a 2-oxocarboxylate + L-asparagine = 2-oxosuccinamate + an L-alpha-amino acid (RHEA:19813)

Enzymes curated in Swiss-Prot (1 proteins, 1 organisms):
- Arabidopsis thaliana (Mouse-ear cress): AGT1, Serine--glyoxylate aminotransferase (Q56YA5; physiological direction left-to-right; experimental; PMID:23098902)

Literature: PMID:23098902
